Organism: Corynebacterium diphtheriae (strain ATCC 700971 / NCTC 13129 / Biotype gravis)

Member: Phosphoenolpyruvate carboxykinase [GTP], gene pckG (DIP2180), UniProt Q6NET5, EC 4.1.1.32
  oxaloacetate + GTP = phosphoenolpyruvate + GDP + CO2 [RHEA:10388]
  Cofactors: Mn(2+)
  Location: Cytoplasm
  Function: Catalyzes the conversion of oxaloacetate (OAA) to phosphoenolpyruvate (PEP), the rate-limiting step in the metabolic pathway that produces glucose from lactate and other precursors derived from the citric acid cycle.
  Evidence for the pathway: by sequence model
Member: Glucose-6-phosphate isomerase, gene pgi (DIP0832), UniProt Q6NIE5, EC 5.3.1.9
  alpha-D-glucose 6-phosphate = beta-D-fructose 6-phosphate [RHEA:11816]
  Location: Cytoplasm
  Evidence for the pathway: by sequence model
Member: Triosephosphate isomerase, gene tpiA (DIP1308), UniProt Q6NH37, EC 5.3.1.1
  D-glyceraldehyde 3-phosphate = dihydroxyacetone phosphate [RHEA:18585]
  Location: Cytoplasm
  Function: Involved in the gluconeogenesis. Catalyzes stereospecifically the conversion of dihydroxyacetone phosphate (DHAP) to D-glyceraldehyde-3-phosphate (G3P).
  Evidence for the pathway: by sequence model

Pathway: gluconeogenesis (carbohydrate biosynthesis) in Corynebacterium diphtheriae (strain ATCC 700971 / NCTC 13129 / Biotype gravis).
